Pathway: agmatine biosynthesis
Organism: Shewanella amazonensis (strain ATCC BAA-1098 / SB2B)

Class: Amine and polyamine biosynthesis

Sub-pathway: agmatine from L-arginine
Step 1 of 1: Biosynthetic arginine decarboxylase, gene speA (Sama_1963), UniProt A1S712, EC 4.1.1.19
  L-arginine + H(+) = agmatine + CO2 [RHEA:17641]
  Cofactors: Mg(2+), pyridoxal 5'-phosphate
  Evidence for the pathway: by sequence model
